Source: MiMeDB, the Microbial Metabolites Database

Reactions (main precursor => main product)
Glucose 6-phosphate => 1D-myo-inositol 3-phosphate; source PathBank
Inositol 1,3,4,5,6-pentakisphosphate => 1D-Myo-inositol 1,4,5,6-tetrakisphosphate; source PathBank
1D-Myo-inositol 1,3,4,6-tetrakisphosphate => 1D-Myo-inositol 3,4-bisphosphate; source PathBank
N10-Formyl-THF => 5,10-Methenyltetrahydrofolic acid; enzyme: Bifunctional protein FolD; found in 1 microbe, among them Escherichia coli; source PathBank
5,10-Methenyltetrahydrofolic acid => 5,10-Methylene-THF; source PathBank
1-MLCL(0:0/10:0/10:0/28:0) => CL(10:0/10:0/10:0/28:0); enzyme: Tafazzin; found in 1 microbe; source PathBank
1-MLCL(0:0/10:0/10:0/30:0) => CL(10:0/10:0/10:0/30:0); enzyme: Tafazzin; found in 1 microbe; source PathBank
1-MLCL(0:0/10:0/12:0/26:0) => CL(10:0/10:0/12:0/26:0); enzyme: Tafazzin; found in 1 microbe; source PathBank
1-MLCL(0:0/10:0/12:0/28:0) => CL(10:0/10:0/12:0/28:0); enzyme: Tafazzin; found in 1 microbe; source PathBank
PC(10:0/10:0) => CL(10:0/10:0/12:0/28:1(11Z)); enzyme: Tafazzin; found in 1 microbe; source PathBank
PC(10:0/10:0) => CL(10:0/10:0/12:0/28:1(9Z)); enzyme: Tafazzin; found in 1 microbe; source PathBank
1-MLCL(0:0/10:0/12:0/30:0) => CL(10:0/10:0/12:0/30:0); enzyme: Tafazzin; found in 1 microbe; source PathBank
1-MLCL(0:0/10:0/14:0/24:0) => CL(10:0/10:0/14:0/24:0); enzyme: Tafazzin; found in 1 microbe; source PathBank
1-MLCL(0:0/10:0/14:0/26:0) => CL(10:0/10:0/14:0/26:0); enzyme: Tafazzin; found in 1 microbe; source PathBank
PC(10:0/10:0) => CL(10:0/10:0/14:0/26:1(11Z)); enzyme: Tafazzin; found in 1 microbe; source PathBank
PC(10:0/10:0) => CL(10:0/10:0/14:0/26:1(9Z)); enzyme: Tafazzin; found in 1 microbe; source PathBank
1-MLCL(0:0/10:0/14:0/28:0) => CL(10:0/10:0/14:0/28:0); enzyme: Tafazzin; found in 1 microbe, among them Saccharomyces cerevisiae; source PathBank
PC(10:0/10:0) => CL(10:0/10:0/14:0/28:1(11Z)); enzyme: Tafazzin; found in 1 microbe; source PathBank
PC(10:0/10:0) => CL(10:0/10:0/14:0/28:1(9Z)); enzyme: Tafazzin; found in 1 microbe; source PathBank
1-MLCL(0:0/10:0/14:0/30:0) => CL(10:0/10:0/14:0/30:0); enzyme: Tafazzin; found in 1 microbe, among them Saccharomyces cerevisiae; source PathBank
PC(10:0/10:0) => CL(10:0/10:0/14:1(11Z)/26:0); enzyme: Tafazzin; found in 1 microbe; source PathBank
PC(10:0/10:0) => CL(10:0/10:0/14:1(11Z)/26:1(11Z)); enzyme: Tafazzin; found in 1 microbe; source PathBank
PC(10:0/10:0) => CL(10:0/10:0/14:1(11Z)/26:1(9Z)); enzyme: Tafazzin; found in 1 microbe; source PathBank
PC(10:0/10:0) => CL(10:0/10:0/14:1(11Z)/28:0); enzyme: Tafazzin; found in 1 microbe, among them Saccharomyces cerevisiae; source PathBank
PC(10:0/10:0) => CL(10:0/10:0/14:1(11Z)/28:1(11Z)); enzyme: Tafazzin; found in 1 microbe, among them Saccharomyces cerevisiae; source PathBank
PC(10:0/10:0) => CL(10:0/10:0/14:1(11Z)/28:1(9Z)); enzyme: Tafazzin; found in 1 microbe; source PathBank
PC(10:0/10:0) => CL(10:0/10:0/14:1(11Z)/30:0); enzyme: Tafazzin; found in 1 microbe; source PathBank
PC(10:0/10:0) => CL(10:0/10:0/14:1(9Z)/26:0); enzyme: Tafazzin; found in 1 microbe; source PathBank
PC(10:0/10:0) => CL(10:0/10:0/14:1(9Z)/26:1(11Z)); enzyme: Tafazzin; found in 1 microbe; source PathBank
PC(10:0/10:0) => CL(10:0/10:0/14:1(9Z)/26:1(9Z)); enzyme: Tafazzin; found in 1 microbe; source PathBank
PC(10:0/10:0) => CL(10:0/10:0/14:1(9Z)/28:0); enzyme: Tafazzin; found in 1 microbe; source PathBank
PC(10:0/10:0) => CL(10:0/10:0/14:1(9Z)/28:1(11Z)); enzyme: Tafazzin; found in 1 microbe; source PathBank
PC(10:0/10:0) => CL(10:0/10:0/14:1(9Z)/28:1(9Z)); enzyme: Tafazzin; found in 1 microbe; source PathBank
PC(10:0/10:0) => CL(10:0/10:0/14:1(9Z)/30:0); enzyme: Tafazzin; found in 1 microbe; source PathBank
1-MLCL(0:0/10:0/15:0/25:0) => CL(10:0/10:0/15:0/25:0); enzyme: Tafazzin; found in 1 microbe; source PathBank
PC(10:0/10:0) => CL(10:0/10:0/15:0/25:1(11Z)); enzyme: Tafazzin; found in 1 microbe; source PathBank
PC(10:0/10:0) => CL(10:0/10:0/15:0/25:1(9Z)); enzyme: Tafazzin; found in 1 microbe, among them Saccharomyces cerevisiae; source PathBank
1-MLCL(0:0/10:0/15:0/27:0) => CL(10:0/10:0/15:0/27:0); enzyme: Tafazzin; found in 1 microbe, among them Saccharomyces cerevisiae; source PathBank
PC(10:0/10:0) => CL(10:0/10:0/15:0/27:1(11Z)); enzyme: Tafazzin; found in 1 microbe; source PathBank
PC(10:0/10:0) => CL(10:0/10:0/15:0/27:1(9Z)); enzyme: Tafazzin; found in 1 microbe; source PathBank
1-MLCL(0:0/10:0/15:0/29:0) => CL(10:0/10:0/15:0/29:0); enzyme: Tafazzin; found in 1 microbe; source PathBank
PC(10:0/10:0) => CL(10:0/10:0/15:1(11Z)/25:0); enzyme: Tafazzin; found in 1 microbe; source PathBank
PC(10:0/10:0) => CL(10:0/10:0/15:1(11Z)/25:1(11Z)); enzyme: Tafazzin; found in 1 microbe; source PathBank
PC(10:0/10:0) => CL(10:0/10:0/15:1(11Z)/25:1(9Z)); enzyme: Tafazzin; found in 1 microbe; source PathBank
PC(10:0/10:0) => CL(10:0/10:0/15:1(11Z)/27:0); enzyme: Tafazzin; found in 1 microbe; source PathBank
PC(10:0/10:0) => CL(10:0/10:0/15:1(11Z)/27:1(11Z)); enzyme: Tafazzin; found in 1 microbe, among them Saccharomyces cerevisiae; source PathBank
PC(10:0/10:0) => CL(10:0/10:0/15:1(11Z)/27:1(9Z)); enzyme: Tafazzin; found in 1 microbe; source PathBank
PC(10:0/10:0) => CL(10:0/10:0/15:1(11Z)/29:0); enzyme: Tafazzin; found in 1 microbe; source PathBank
PC(10:0/10:0) => CL(10:0/10:0/15:1(9Z)/25:0); enzyme: Tafazzin; found in 1 microbe; source PathBank
PC(10:0/10:0) => CL(10:0/10:0/15:1(9Z)/25:1(11Z)); enzyme: Tafazzin; found in 1 microbe; source PathBank
PC(10:0/10:0) => CL(10:0/10:0/15:1(9Z)/25:1(9Z)); enzyme: Tafazzin; found in 1 microbe; source PathBank
PC(10:0/10:0) => CL(10:0/10:0/15:1(9Z)/27:0); enzyme: Tafazzin; found in 1 microbe, among them Saccharomyces cerevisiae; source PathBank
PC(10:0/10:0) => CL(10:0/10:0/15:1(9Z)/27:1(11Z)); enzyme: Tafazzin; found in 1 microbe; source PathBank
PC(10:0/10:0) => CL(10:0/10:0/15:1(9Z)/27:1(9Z)); enzyme: Tafazzin; found in 1 microbe; source PathBank
PC(10:0/10:0) => CL(10:0/10:0/15:1(9Z)/29:0); enzyme: Tafazzin; found in 1 microbe; source PathBank
1-MLCL(0:0/10:0/16:0/22:0) => CL(10:0/10:0/16:0/22:0); enzyme: Tafazzin; found in 1 microbe; source PathBank
1-MLCL(0:0/10:0/16:0/24:0) => CL(10:0/10:0/16:0/24:0); enzyme: Tafazzin; found in 1 microbe; source PathBank
PC(10:0/10:0) => CL(10:0/10:0/16:0/24:1(11Z)); enzyme: Tafazzin; found in 1 microbe; source PathBank
PC(10:0/10:0) => CL(10:0/10:0/16:0/24:1(9Z)); enzyme: Tafazzin; found in 1 microbe; source PathBank
1-MLCL(0:0/10:0/16:0/26:0) => CL(10:0/10:0/16:0/26:0); enzyme: Tafazzin; found in 1 microbe; source PathBank
PC(10:0/10:0) => CL(10:0/10:0/16:0/26:1(11Z)); enzyme: Tafazzin; found in 1 microbe, among them Saccharomyces cerevisiae; source PathBank
PC(10:0/10:0) => CL(10:0/10:0/16:0/26:1(9Z)); enzyme: Tafazzin; found in 1 microbe; source PathBank
1-MLCL(0:0/10:0/16:0/28:0) => CL(10:0/10:0/16:0/28:0); enzyme: Tafazzin; found in 1 microbe, among them Saccharomyces cerevisiae; source PathBank
PC(10:0/10:0) => CL(10:0/10:0/16:0/28:1(11Z)); enzyme: Tafazzin; found in 1 microbe; source PathBank
PC(10:0/10:0) => CL(10:0/10:0/16:0/28:1(9Z)); enzyme: Tafazzin; found in 1 microbe; source PathBank
1-MLCL(0:0/10:0/16:0/30:0) => CL(10:0/10:0/16:0/30:0); enzyme: Tafazzin; found in 1 microbe; source PathBank
PC(10:0/10:0) => CL(10:0/10:0/16:1(11Z)/24:0); enzyme: Tafazzin; found in 1 microbe; source PathBank
PC(10:0/10:0) => CL(10:0/10:0/16:1(11Z)/24:1(11Z)); enzyme: Tafazzin; found in 1 microbe; source PathBank
PC(10:0/10:0) => CL(10:0/10:0/16:1(11Z)/24:1(9Z)); enzyme: Tafazzin; found in 1 microbe; source PathBank
PC(10:0/10:0) => CL(10:0/10:0/16:1(11Z)/26:0); enzyme: Tafazzin; found in 1 microbe; source PathBank
PC(10:0/10:0) => CL(10:0/10:0/16:1(11Z)/26:1(11Z)); enzyme: Tafazzin; found in 1 microbe; source PathBank
PC(10:0/10:0) => CL(10:0/10:0/16:1(11Z)/26:1(9Z)); enzyme: Tafazzin; found in 1 microbe; source PathBank
PC(10:0/10:0) => CL(10:0/10:0/16:1(11Z)/28:0); enzyme: Tafazzin; found in 1 microbe, among them Saccharomyces cerevisiae; source PathBank
PC(10:0/10:0) => CL(10:0/10:0/16:1(11Z)/28:1(11Z)); enzyme: Tafazzin; found in 1 microbe; source PathBank
PC(10:0/10:0) => CL(10:0/10:0/16:1(11Z)/28:1(9Z)); enzyme: Tafazzin; found in 1 microbe; source PathBank
PC(10:0/10:0) => CL(10:0/10:0/16:1(11Z)/30:0); enzyme: Tafazzin; found in 1 microbe; source PathBank
PC(10:0/10:0) => CL(10:0/10:0/16:1(9Z)/24:0); enzyme: Tafazzin; found in 1 microbe; source PathBank
PC(10:0/10:0) => CL(10:0/10:0/16:1(9Z)/24:1(11Z)); enzyme: Tafazzin; found in 1 microbe; source PathBank
PC(10:0/10:0) => CL(10:0/10:0/16:1(9Z)/24:1(9Z)); enzyme: Tafazzin; found in 1 microbe; source PathBank
PC(10:0/10:0) => CL(10:0/10:0/16:1(9Z)/26:0); enzyme: Tafazzin; found in 1 microbe; source PathBank

Reaction type: not classified